Biosynthesis of swainsonine in Metarhizium robertsii ARSEF 23

Organism: Metarhizium robertsii ARSEF 23 (NCBI taxon 655844)
Biosynthetic class: NRPS, Type I; PKS
Locus: ADNJ02000001.1, positions 6738325-6782169. Evidence linking the locus to the compound: Knock-out studies
Annotation: completeness unknown, quality questionable.

Compounds
- swainsonine: SMILES C1C[C@H]([C@@H]2[C@@H]([C@@H](CN2C1)O)O)O; database ids pubchem:51683, chemspider:46788

Assembly line
Module Unk01 on MAA_08622 (NRPS type1): adenylation selecting pipecolic acid [Structure-based inference [PMID 32786262]]

Genes, in cluster order
- MAA_08628 (EFY95975.1): Crotonase, core. predicted role: biosynthetic, additional; domain order ECH
- MAA_08627 (EFY95974.1): hypothetical protein
- MAA_08626 (EFY95973.1): Protein kinase-like protein. predicted role: biosynthetic, additional; domains APH
- MAA_08625 (EFY95972.1): Emopamil-binding protein
- MAA_08624 (EFY95971.2): protein kinase domain protein. predicted role: biosynthetic, additional; domains Pkinase
- MAA_08623 (EFY95970.1): phytanoyl-CoA dioxygenase. predicted role: biosynthetic, additional; domains PhyH
- MAA_08622 (EFY95969.1): polyketide synthase. predicted role: biosynthetic; domain order AMP-binding - PCP - PKS_KS(Modular-KS) - PKS_AT - PKS_KR - PKS_PP - TD
- MAA_08621 (EFY95968.1): f420-dependent NADP reductase
- MAA_08620 (EFY95967.1): nmrA-like family protein
- MAA_08619 (EFY95966.2): choline transport protein. predicted role: biosynthetic, additional
- MAA_08618 (EFY95965.1): Phytanoyl-CoA dioxygenase PhyH. predicted role: biosynthetic, additional; domains PhyH
- MAA_08617 (EFY95964.2): aromatic amino acid aminotransferase. predicted role: biosynthetic, additional; domain order Aminotran_1_2
- MAA_08616 (EFY95963.1): WD40 repeat-like-containing domain protein
- MAA_08615 (EFY95962.2): flavoprotein oxygenase

References: PMID 32786262